# Monoalkylmonoacylglycero-3-phospho-L-serine

SwissLipids class SLM:000001184.
Abbreviation: PS(O-)
Synonyms: Phosphatidylserine (O-)
Parent class: Glycerophosphoserines
Formula: C6H11NO8PR2
SMILES: [NH3+][C@@H](COP([O-])(=O)OCC(CO[*])O[*])C([O-])=O
ChEBI: CHEBI:78225
Subclasses: 1-O-alkyl-2-acyl-glycero-3-phospho-L-serine; 1-O-(alk-1-enyl)-2-acyl-glycero-3-phospho-L-serine
Lipid structures in the class: 2070